MNXR119197: protein-N(pi)-phosphohistidine--N,N'-diacetylchitobiose phosphotransferase

Reaction: beta-D-glucosaminyl-(1->4)-alpha-D-glucosamine [side 1] + an [HPr protein]-Npi-phospho-L-histidine [side 2] + 2 H(+) [side 2] = alpha-chitobiose 6'-phosphate [side 2] + an [HPr]-L-histidine [side 2]
Mass and charge balanced. Transport between compartments.
EC numbers: 2.7.1.196 (protein-N(pi)-phosphohistidine--N,N'-diacetylchitobiose phosphotransferase)

The same reaction in each source database:
- MetaCyc RXN-15181: an [HPr protein]-Npi-phospho-L-histidine [inside] + alpha-chitobiose [outside] => alpha-chitobiose 6'-phosphate [inside] + an [HPr]-L-histidine [inside]
